chlorate reduction (MetaCyc pathway; reactions matched in BKMS-react)

1. chloride + O2 = chlorite
   enzyme: chlorite O2-lyase (EC 1.13.11.49)
   note: natural substrates
   ids: KEGG R05721; MetaCyc 1.13.11.49-RXN; SABIO-RK 5315; BRENDA BR29131
2. reduced acceptor + chlorate = acceptor + H2O + chlorite
   enzyme: ferredoxin-nitrate reductase (EC 1.7.7.2); chlorate reductase (EC 1.97.1.1)
   note: natural substrates, generic
   ids: KEGG R03575; MetaCyc 1.97.1.1-RXN; BRENDA BR40345,BS402406
Gene names in square brackets are Swiss-Prot proteins with that EC number.